Organism: Mus musculus
Source: miRTarBase
Content: experimentally tested microRNA to target interactions; genes are those of the organism named

Weak evidence from HITS-CLIP聽, PMID 24038734 (1):
Plcg2

microRNA: hsa-miR-383-5p
